Metaflumizone: biotransformation pathway (enviPath, EAWAG-SOIL)

The environmental fate of metaflumizone in soil was investigated in a number of laboratory studies using trifluoromethoxyphenyl, benzonitrile or trifluoromethylphenyl ring labelled material. Results of the laboratory aerobic route and rate of degradation studies carried out at 10, 20 or 27°C are available for metaflumizone for 8 different soils. No major metabolites (>10% AR) were detected under dark aerobic conditions. However the cyclic oxidation metabolite M320I23 (4-(5-hydroxy-3-oxo-4[4- (trifluoromethoxy)phenyl]-6- [3-(trifluoromethyl)phenyl]-2,3,4,5- tetrahydro-1,2,4- triazin-5-yl)-benzonitrile) was detected at >5% AR in at least two consecutive time points (peak occurrence of 8.1% after 187 d in a sandy loam soil) and therefore requires further consideration according to the Guidance Document on the Assessment of Relevance of Metabolites in Groundwater (Sanco/221/2000-rev.10, February, 2003). In addition a number of minor metabolites (<5% AR) were identified; M320I07 (the hydroxy parent); M320I04 (4-(2-oxo-2-[3- (trifluoromethyl)phenyl]ethyl)-benzonitrile); M320I08 (N-[4- (trifluoromethoxy)phenyl]hydrazinecarboxamide); M320I09 (4-(2-hydrazono-2-[3- (trifluromethyl)phenyl]ethyl)benzonitrile) and M320I29 (3-(trifluoromethyl)benzoic acid). Mineralisation to CO2 under aerobic conditions occurred at up to 42.5% AR after 90 d (benzonitrile label at 27°C), up to 2.7% AR after 100 d (trifluoromethoxyphenyl label at 20°C) and up to 11.1% at 91 d (trifluoromethyl label at 20°C). Similarly unextracted residues occurred at up to 25.7% AR after 90 d (benzonitrile label at 27°C), up to 7.2% AR after 100 d (trifluoromethoxyphenyl label at 20°C) and up to 10.7% at 91 d (trifluoromethylphenyl label at 20°C).